Prazosin
Canis lupus familiaris, Comparative Toxicogenomics Database, MeSH D011224

Effects on cell and tissue processes:
- Prazosin results in increased cardiac muscle contraction, in Myocardium (PMID 1675573)
- Prazosin promotes the reaction [Enkephalin, Leucine results in increased regulation of blood pressure], in Cardiovascular System (PMID 6295713)
- Prazosin results in decreased regulation of blood pressure, in Blood Vessels (PMID 6176798)
- Prazosin results in decreased regulation of blood pressure, in Arteries (PMID 2822283)
- [Propranolol co-treated with Prazosin] inhibits the reaction [nalmefene results in increased regulation of blood pressure], in Aorta (PMID 3026683)
- Prazosin inhibits the reaction [Phenylephrine affects regulation of membrane potential], in Purkinje Fibers (PMID 2847886)
- [Prazosin co-treated with Norepinephrine] affects vasoconstriction, in Coronary Vessels, Arteries (PMID 2450235)
- Prazosin inhibits the reaction [Epinephrine results in increased vasoconstriction], in Coronary Vessels (PMID 2450258)
- Prazosin inhibits the reaction [Phenylephrine results in increased vasoconstriction], in Coronary Vessels (PMID 2450258)
- Prazosin results in decreased vasoconstriction, in Splenic Artery (PMID 8925875)
- [Propranolol co-treated with Prazosin] inhibits the reaction [nalmefene results in increased vasoconstriction], in Muscle, Skeletal, Blood Vessels (PMID 3026683)
- [Norepinephrine co-treated with Prazosin] inhibits the reaction [Adenosine results in increased vasodilation], in Coronary Vessels (PMID 2841874)
- [Norepinephrine co-treated with Prazosin] promotes the reaction [Adenosine results in increased vasodilation], in Coronary Vessels (PMID 2841874)
- Prazosin inhibits the reaction [Desflurane inhibits the reaction [Cromakalim results in increased vasodilation]], in Lung, Blood Vessels (PMID 9579512)
- Prazosin results in increased vasodilation, in Femoral Artery (PMID 1675573)
- Prazosin results in increased vasodilation, in Blood Vessels (PMID 6176798)
